# ATP phosphoribosyltransferase (ATP phosphoribosyltransferase 1, chloroplastic, HISN1A, UniProt Q9S762)

Organism: Arabidopsis thaliana
EC: 2.4.2.17

## Reactions catalysed
Phosphoribosyl pyrophosphate + Adenosine triphosphate + Hydrogen Ion => Pyrophosphate + 1-(5-phosphoribosyl)-ATP

## Function
Catalyzes the condensation of ATP and 5-phosphoribose 1-diphosphate to form N'-(5'-phosphoribosyl)-ATP (PR-ATP).